Coenzyme A biosynthesis in Clostridium novyi (strain NT)

Class: Cofactor biosynthesis

Sub-pathway: CoA from (R)-pantothenate
Step 1 of 5: Type III pantothenate kinase, gene coaX (NT01CX_1043), UniProt A0PXN1, EC 2.7.1.33
  (R)-pantothenate + ATP = (R)-4'-phosphopantothenate + ADP + H(+) [RHEA:16373]
  Cofactors: NH4(+), K(+)
  Location: Cytoplasm
  Evidence for the pathway: by sequence model
Step 4 of 5: Phosphopantetheine adenylyltransferase, gene coaD (NT01CX_2230), UniProt A0Q101, EC 2.7.7.3
  (R)-4'-phosphopantetheine + ATP + H(+) = 3'-dephospho-CoA + diphosphate [RHEA:19801]
  Cofactors: Mg(2+)
  Location: Cytoplasm
  Evidence for the pathway: by sequence model
